Causal activity model. Organism: Saccharomyces cerevisiae S288C.

1. activity of MCK1 [genetic interaction: PMID 36321416]
   is causally upstream of or within mitotic spindle orientation checkpoint signaling [genetic interaction: PMID 36321416]

Gene products: MCK1

Model: MCK1 is a component of the spindle position checkpoint